Organism: Staphylococcus aureus (strain NCTC 8325 / PS 47)

Sub-pathway: CoA from (R)-pantothenate
Step 1 of 5: Type II pantothenate kinase, gene coaW (SAOUHSC_02371), UniProt Q2FWC7, EC 2.7.1.33
  (R)-pantothenate + ATP = (R)-4'-phosphopantothenate + ADP + H(+) [RHEA:16373]
  Regulation: Not regulated by feedback inhibition by CoA and its thioesters as described for many other pantothenate kinases. Competitively inhibited by N-pentylpantothenamide (N5-Pan) and N-heptylpantothenamide (N7-Pan), although these compounds can also act as substrates, being converted to inactive CoA analogs which inhibit a number of cellular targets, especially fatty acid biosynthesis.
  Location: Cytoplasm
  Function: Catalyzes the phosphorylation of pantothenate (Pan), the first step in CoA biosynthesis.
Step 4 of 5: Phosphopantetheine adenylyltransferase, gene coaD (SAOUHSC_01075), UniProt Q2FZF5, EC 2.7.7.3
  (R)-4'-phosphopantetheine + ATP + H(+) = 3'-dephospho-CoA + diphosphate [RHEA:19801]
  Cofactors: Mg(2+)
  Location: Cytoplasm
  Evidence for the pathway: by sequence model

Pathway: coenzyme A biosynthesis (cofactor biosynthesis) in Staphylococcus aureus (strain NCTC 8325 / PS 47).
